(5S)-hydroxy-(6E,8Z,11Z,14Z)-eicosatetraenoate + AH2 + O2 = (5S,11R)-dihydroxy-(6E,8Z,12E,14Z)-eicosatetraenoate + A + H2O
Rhea reaction RHEA:48804

Left side:
- (5S)-hydroxy-(6E,8Z,11Z,14Z)-eicosatetraenoate [5(S)-HETE(1−)]: CHEBI:90632; formula C20H31O3, charge -1; SMILES CCCCC/C=C\C/C=C\C/C=C\C=C\[C@@H](O)CCCC(=O)[O-]
- AH2 [hydrogen donor]: CHEBI:17499; formula H2R, charge 0; SMILES [H]*[H]
- O2 [dioxygen]: CHEBI:15379; formula O2, charge 0; SMILES O=O
Right side:
- (5S,11R)-dihydroxy-(6E,8Z,12E,14Z)-eicosatetraenoate [5(S),11(R)-DiHETE(1−)]: CHEBI:90810; formula C20H31O4, charge -1; SMILES CCCCC/C=C\C=C\[C@H](O)C/C=C\C=C\[C@@H](O)CCCC(=O)[O-]
- A [hydrogen acceptor]: CHEBI:13193; formula R, charge 0; SMILES *
- H2O [water]: CHEBI:15377; formula H2O, charge 0; SMILES O
Reaction SMILES (left to right): CCCCC/C=C\C/C=C\C/C=C\C=C\[C@@H](O)CCCC(=O)[O-].[H]*[H].O=O>>CCCCC/C=C\C=C\[C@H](O)C/C=C\C=C\[C@@H](O)CCCC(=O)[O-].*.[H]O[H]
Status: approved, chemically balanced.

Enzymes curated in Swiss-Prot (9 proteins, 9 organisms):
- Homo sapiens (Human): PTGS2, Prostaglandin G/H synthase 2 (P35354; physiological direction left-to-right; experimental; PMID:22068350, PMID:26282205)
- Bos taurus (Bovine): PTGS2, Prostaglandin G/H synthase 2 (O62698; physiological direction left-to-right; by similarity)
- Cavia porcellus (Guinea pig): PTGS2, Prostaglandin G/H synthase 2 (P70682; physiological direction left-to-right; by similarity)
- Equus caballus (Horse): PTGS2, Prostaglandin G/H synthase 2 (O19183; physiological direction left-to-right; by similarity)
- Mus musculus (Mouse): Ptgs2, Prostaglandin G/H synthase 2 (Q05769; physiological direction left-to-right; by similarity)
- Neogale vison (American mink) (Mustela vison): PTGS2, Prostaglandin G/H synthase 2 (O62725; physiological direction left-to-right; by similarity)
- Oryctolagus cuniculus (Rabbit): PTGS2, Prostaglandin G/H synthase 2 (O02768; physiological direction left-to-right; by similarity)
- Ovis aries (Sheep): PTGS2, Prostaglandin G/H synthase 2 (P79208; physiological direction left-to-right; by similarity)
- Rattus norvegicus (Rat): Ptgs2, Prostaglandin G/H synthase 2 (P35355; physiological direction left-to-right; by similarity)

Literature: PMID:22068350, PMID:26282205
